3-O-digalloyl-1,2,4,6-tetra-O-beta-D-galloylglucose (cpd25509) in ModelSEED biochemistry

formula C48H35O30, charge -1, mass 1092.0; SMILES O=C(OC[C@H]1O[C@@H](OC(=O)c2cc(O)c(O)c(O)c2)[C@H](OC(=O)c2cc(O)c(O)c(O)c2)[C@@H](OC(=O)c2cc(O)c(O)c(OC(=O)c3cc(O)c([O-])c(O)c3)c2)[C@@H]1OC(=O)c1cc(O)c(O)c(O)c1)c1cc(O)c(O)c(O)c1; InChIKey ZYDLAYCPLOHXHH-YHNAUUMRSA-M

MetaCyc CPD-8954

Formed in:
- beta-Glucogallin + Pentagalloyl-beta-D-glucose <=> beta-D-Glucose + 3-O-digalloyl-1,2,4,6-tetra-O-beta-D-galloylglucose (rxn25107, EC 2.3.1.-)
- beta-Glucogallin + Pentagalloyl-beta-D-glucose <=> D-Glucose + 3-O-digalloyl-1,2,4,6-tetra-O-beta-D-galloylglucose (rxn44850)
Consumed in:
- beta-Glucogallin + 3-O-digalloyl-1,2,4,6-tetra-O-beta-D-galloylglucose <=> beta-D-Glucose + 3-O-trigalloyl-1,2,4,6-tetra-O-beta-D-galloylglucose (rxn25111, EC 2.3.1.-)
- beta-Glucogallin + 3-O-digalloyl-1,2,4,6-tetra-O-beta-D-galloylglucose <=> D-Glucose + 3-O-trigalloyl-1,2,4,6-tetra-O-beta-D-galloylglucose (rxn42708)